# enhancer of zeste 1 polycomb repressive complex 2 subunit
Class: enzyme
Family: Histone methyltransferases (HMTs)
Genes: human EZH1; mouse Ezh1; rat Ezh1

Ligands:
1. Approved drug: valemetostat (inhibitor, inhibition; pIC50 7.8; human; PMID 28741798)
2. Approved drug: zeprumetostat (inhibitor, inhibition; pIC50 7.7; human; PMID 34503063)
3. GSK343 (inhibitor, inhibition; pIC50 6.6; human; PMID 24900432)
4. tulmimetostat (inhibitor, inhibition; pIC50 10.2; human)